Reaction catalysed:
- 2-dehydro-D-gluconate + ATP = 6-phospho-2-dehydro-D-gluconate + ADP + H(+)
Rhea reactions: 2-dehydro-D-gluconate + ATP = 6-phospho-2-dehydro-D-gluconate + ADP + H(+) (RHEA:10788)

This is EC 2.7.1.13, dehydrogluconokinase.
Other names: ketogluconokinase
Class: Transferases (EC 2.-.-.-) > Transferring phosphorus-containing groups (EC 2.7.-.-) > Phosphotransferases with an alcohol group as acceptor (EC 2.7.1.-)
